malaoxon
organism not stated, Comparative Toxicogenomics Database, MeSH C100082

Malaoxon results in decreased activity of protein:
- ACHE (PMID 21237238)

Interactions in context:
- [phenylsaligenin cyclic phosphate co-treated with malaoxon] results in decreased activity of ACHE protein (PMID 9515941)
